sumoylation as a mechanism to modulate ctbp-dependent gene responses
Signed pathway graph from BioCarta. Organism: Homo sapiens.

- NOS I/CtBP1 is a complex of CTBP1, NOS1
- SUMO1/CtBP1 is a complex of UBE2A, UBE1, UBE3A, ATP, CTBP1, SUMO1
- SUMO1/CtBP1 activates or gives rise to (+) SUMO1/CtBP1
- SUMO1/CtBP1/ZEB1 is a complex of TCF8, SUMO1/CtBP1
- SUMO1/CtBP1/ZEB1 activates transcription of (+) CDH1

Genes (8): CDH1, CTBP1, NOS1, SUMO1, UBA1, UBE2A, UBE3A, ZEB1